A lipid-related gene of Arabidopsis thaliana (LIPID MAPS Proteome Database).

EC Number: 3.1.1.-
Similarity: Belongs to the 'GDSL' lipolytic enzyme family. {ECO:0000305}.
Subcellular Location: Secreted {ECO:0000305}.
BioCyc pathways: triacylglycerol degradation
GO function: lipase activity (IEA)
GO process: lipid catabolic process (IEA)
GO component: extracellular region (IEA)
Domains: Lipase, GDSL; Lipase, GDSL, active site

Name of this entry: AT3G43550, GDSL esterase/lipase (Arabidopsis thaliana).